Urea degradation in Streptococcus thermophilus (strain ATCC BAA-491 / LMD-9)

Class: Nitrogen metabolism

Sub-pathway: CO(2) and NH(3) from urea (urease route)
Step 1 of 1: Urease subunit gamma, gene ureA (STER_0323), UniProt Q03ME5, EC 3.5.1.5
  urea + 2 H2O + H(+) = hydrogencarbonate + 2 NH4(+) [RHEA:20557]
  Location: Cytoplasm
  Evidence for the pathway: by sequence model
Step 1 of 1: Urease subunit beta, gene ureB (STER_0324), UniProt Q03ME4, EC 3.5.1.5
  urea + 2 H2O + H(+) = hydrogencarbonate + 2 NH4(+) [RHEA:20557]
  Location: Cytoplasm
  Evidence for the pathway: by sequence model
Step 1 of 1: Urease subunit alpha, gene ureC (STER_0325), UniProt Q03ME3, EC 3.5.1.5
  urea + 2 H2O + H(+) = hydrogencarbonate + 2 NH4(+) [RHEA:20557]
  Cofactors: Ni cation
  Location: Cytoplasm
  Evidence for the pathway: by sequence model
